Monocytic leukemia cells
Organism: Homo sapiens
Source: Vesiclepedia, tissue

Members (3):
F3, PTPRC, SELPLG